perfluorooctanoic acid (part 1 of 9)
Rattus norvegicus, Comparative Toxicogenomics Database, MeSH C023036

Perfluorooctanoic acid results in increased expression of mRNA:
- Abcb1b, Abcc3, Abcd3, Acaa2, Acadl, Acadvl, Aco1, Acot7, Acox1, Acsl3, Adarb1, Adrb2, Ahnak, Aimp2, Aktip, Alas1, Aldh3a2, Aldoa, Alg10, Alpl, Amd1, Anxa7, Apex1, App, Aqp3, Aqp7, Arf6, Arl4a, Armc6, Arsb, Asl, Asnsd1, Atf3, Atp6v1d, Azin1, Bax, Bcl2l13, Btg3, C1qbp, Casp2, Catsper2, Cavin3, Cbr1, Ccnd1, Cct3, Cd46, Cdc34, Cebpg, Chchd6, Chkb, Chordc1, Ciao2b, Cidea, Clcn3, Cnksr3, Colq, Cpt1a, Crk, Csrp2, Cxcl14, Cyp2b2, Cyp2j3, Cyp4a1, Cyp4a2, Dact2, Dbp, Ddit3, Ddx21, Ddx39a, Dgat1, Diablo, Dkc1, Dlat, Dnaja1, Dnaja2, Dnajb1, Dnajb9, Dusp5, Eaf1, Egln3, Eif2s1, Eif3d, Eif4e, Eif4ebp1, Fabp3, Fabp4, Fabp5, Fau, Fbp2, Fbxo21, Fbxo30, Fnta, Foxa3, Foxq1, Gadd45a, Gas5, Gch1, Gde1, Gmfb, Gnai1, Gnb1, Gnl3, Grb10, Gss, Gsta5, Gtf2b, Gys2, H3f3b, Hgh1, Hgs, Higd1a, Hmgcl, Hmgcr, Hmgcs2, Hmox1, Hnrnpa1, Hnrnpab, Hnrnpd, Hnrnpf, Hsd17b2, Hsp90aa1, Hsp90ab1, Hspa1a, Hspa1b, Hspa8, Hspa9, Hspb1, Hspd1, Hspe1, Hsph1, Ica1, Id1, Ifrd1, Igfbp2, Il12b, Imp3, Impa2, Ireb2, Kcnj8, Klc1, Klf10, Klf6, Krt18, Krt8, Kti12, Lenep, Limk2, Neurl3, Mafk, Manea (PMID 19162173)
- Maoa, Map1lc3a, Map2k1, Mat2a, Mdm2, Metrnl, Minpp1, Mrpl38, Mrto4, Mybbp1a, Myc, Myo1g, Naa15, Naa20, Nap1l1, Ncdn, Nucleolin, Nipal2, Nmt1, Nolc1, Npm1, Nr1d2, Nrg1, Nsfl1c, Nsun4, Nup153, Nup98, Nupr1, Odc1, Oxnad1, Papola, Pcsk1, Pcsk4, Pdgfa, Pdlim1, Pdp1, Pdxk, Pelo, Per2, Phb1, Phb2, Phgdh, Pi4kb, Pias2, Pitpnb, Plekha1, Plin2, Plod2, Plpp1, Plpp2, Polr1b, Polr3a, Por, Ppil3, Ppp1r10, Ppp1r15a, Prkaa1, Prmt3, Psat1, Psma1, Psma4, Psma6, Psma7, Psmb4, Psmb5, Psmc1, Psmc2, Psmc4, Psmc5, Psmd13, Psmd4, Ptp4a1, Ptpn21, Pvr, Qser1, Rab5a, Rab6a, Rabggtb, Rdh16, Rnmt, Rom1, Rph3al, Rpl10a, Rpl15, Rpl18a, Rpl3, Rpl4, Rps10, Rps19, Rps5, Rpsa, Rsad2, Scarb2, Sds, Sik2, Slbp, Slc25a30, Slc25a51, Slc4a4, Slc7a1, Smn1, Smyd5, Stk10, Stk24, Suclg1, Tatdn2, Tent4a, Timm10b, Timm17a, Tmem120a, Tmsb10, Tnfrsf1a, Tnfrsf21, Tomm20, Tpm1, Trib3, Trmt6, Txnrd1, Ubald1, Ube2b, Ubqln1, Ucp2, Ugcg, Unc5b, Vhl, Vldlr, Wee1, Ybx3, Ywhag, Zfp354a, Zfp622 (PMID 19162173)
- Ache, Acta1, Actn3, Adamts20, Adgrg2, Adrb3, Agbl1, Agt, Alox12e, Alpk3, Ampd1, Angpt4, Ankrd23, Apln, Apobec2, Arsi, Asb16, Atp1b1, B430306N03Rikl, B4galt5, C1qb, C3, Cacng1, Ca12, Ca2, Casq1, Cavin4, Ccl2, Ccl7, Cd177, Cd300le, Cdc7, Cers1, Cldn1, Cmya5, Creld2, Cryab, Csn2, Csrp3, Ctxn3, Cxcl13, Cxcr4, Des, Dhcr24, Dhrs7c, Dpep1, Ebi3, Eef1a2, Efhd1, Eng, Eno3, Esr1, Fads1, Fbxo40, Ffar4, Galnt18, Gcnt1, Glycam1, Hba-a1, Hba-a2, Hcar1, Hcar2, Hcn4, Hephl1, Hhatl, Hipk2, Hrc, Hs3st3b1, Hspa5, Ifrd2, Igf1, Il1r2, Il33, Hacl2, Itgb2, Jpt2, Kctd14, Klhl31, Klhl41, Lbhd2, Ldb3, Lmod3, Lrrc38, Mchr1, Mcm2, Mcm6, Mest, Mlf1, Moxd1, Mrgprg, Msc, Mstn, Mthfd1, Mybph, Myl1, Mylk2, Myo18b, Myom2, Myoz1, Neb, Nfkbia, Nmrk2, Nptx1, Nup43, Obscn, Pak1ip1, Panx1, Pcna, Pde1b, Pkd1l1, Pla2g2a, Plagl1, Plppr1, Pold2, Pparg, Prss32, Pvalb, Pxdn, Pygm, Rab3b, Ran, Relt, Rin3, Rnf113a1, Rpl3l, Rrp12, Rspo1, RT1-DMa, Ryr1, Samsn1, Sap30, Sbk2, Sdf2l1, Sgcg, Sh2d7, Slc30a2, Slit1, Smoc1, Smpd3, Srl, Stac3, Strip2, Synpo2l, Tfrc, Tmem38a, Tmem97, Tmod4, Tnfaip2, Tnfsf11, Tnni2 (PMID 35163327)
- Tnnt3, Trim54, Trim63, Trpc4, Trpv2, Tshr, Vom2r48, Was, Xirp1 (PMID 35163327)
- A1cf, Abhd1, Acaa1a, Acad11, Ackr4, Acot3, Acot4, Acot5, Acsl1, Acsm5, Adam22, Adgra1, Adh6, Adtrp, Aig1, Akr1b7, Angptl4, Cacna1h, Cacna2d4, Cat, Crat, Cd300a, Cemip, Col4a1, Col4a2, Creb3l3, Cttnbp2, Cxcl12, Cyp1a1, Cyp26b1, Cyp2b1, Cyp2c22, Cyp3a2, Cyp4a3, Cyp8b1, Dhrs7l1, Dnah6, Dnase1l2, Endod1, Etfdh, Fabp1, Fblim1, Fgr, G0s2, G6pc1, Glp2r, Gnat1, Gucy2c, Hadh, Heatr4, Hsd17b4, Hsdl2, Igfbp1, Irag1, Klf15, Krt79, Ksr2, Lipe, Ltbp1, Mab21l4, Miox, Mmd, Mybpc3, Nceh1, mt-Nd1, mt-Nd3, mt-Nd4, mt-Nd4l, mt-Nd5, mt-Nd6, Nr1i3, Nudt7, Pacsin1, Pank1, Pck1, Pdgfrb, Pex19, Plin5, Ppara, Qpct, Rgs16, Sema3e, Sema3f, Serpina6, Serpine2, Shroom4, Slc16a5, Slc25a34, Slc25a42, Slc25a47, Slc27a2, Slc34a2, Smox, Spi1, Tex36, Tie1, Tmem171, Trpm5, Tsku, UGT2B17, Urad, Vil1, Vnn1, Vwa8, Zfp37, Zmynd12 (PMID 28511854)
- Abcg1, Acaa1a, Acadm, Acat1, Aco2, Acot1, Acot12, Acot2, Acot8, Adcy10, Aldh1a1, Aldh1a7, Anxa1, Apeh, Asns, Bbs2, Casp12, Casp4, Cd36, Ces2, Chrna2, Cirbp, Cpt1b, Cpt2, Crot, Cyp17a1, Cyp2b15, Cyp2j4, Cyp4b1, Decr1, Decr2, Ech1, Eci1, Ehhadh, Eif2b3, Elovl6, Ephx2, Fat2, Gpd1, Gpd2, Gsta2, Hacl1, Hadha, Hadhb, Hdc, Hpgd, Lpl, Me1, Mgll, Myo5b, Obp1f, Olr59, Pdk4, Pex11a, Pik3c2g, Pkib, Prdx6, Resp18, Rtn4, Scd, Scd2, Serpina7, Serpinb5, Slc22a5, Slc25a20, Slc3a2, Spink1, Tmem14c, Txnip, Ubd (PMID 16221955)
- Abcg5, Agpat3, Cyp2c6, Cyp3a23-3a1, Gapdh, Gk, Gpam, Pck2, Srebf1 (PMID 21723365)
- mt-Co2, Cox4i1, Esrra, mt-Nd2, Ndufs8, Nfe2l1, Nrf1, Ppargc1a, Tfam (PMID 19616056)
- CXCL8, Il1b, Il6, Tnf (PMID 27682001)
- Acaca, Hmgcs1 (PMID 37236338)
- Hhex, Pax8 (PMID 22071372)
- mt-Co1 (PMID 8554334)
- Dbi (PMID 8499488)
- Pfdn2 (PMID 21318169)
- Slc22a7 (PMID 21530637)

Perfluorooctanoic acid results in decreased expression of mRNA:
- Abat, Abcb4, Abcc6, Abtb2, Acly, Acox2, Acsl5, Adam17, Adipor2, Adra1b, Afm, Agrn, Agtr1a, Ahsg, Ak4, Akr1d1, Alad, Alcam, Aldh1l1, Aldh2, Amy2a3, Anxa3, Apcs, Apoa1, Apobec1, Apoc3, Apoc4, Apom, Aqp8, Aqp9, Arhgap25, Atp1a1, Atp2a2, Atp2b2, Atrn, Avpr1a, Axin2, Baat, Bcar1, Bhmt, Bmal1, C1r, C1s, C4b, C4bpa, C4bpb, C8b, C9, Cacna1d, Cadps2, Calr, Ca3, Ccnd3, Cd14, Cd1d1, Cd48, Cd53, Cd59b, Cd82, Cdo1, Ces1c, Cfb, Cited2, Clec4f, Cmtm6, Col3a1, Col5a1, Cp, Cpd, Cpq, Crip2, Cryaa, Cth, Ctsc, Cxcl1, Cxxc5, Cyb5r3, Cyp2b3, Cyp2c7, Cyp2d4, Cyp2f4, Cyp4f1, Cyp4f6, Cyp51, Dao, Ddc, Dhcr7, Dmgdh, Dnase1l3, Dpp4, Dpy19l1, Dpyd, Dpys, Dusp6, Ebp, Egf, Enpp3, Erp29, F10, Faah, Fasn, Fcgr2a, Fdft1, Fga, Fgfr4, Fmo1, Fn1, G6pc1, Gatm, Gcgr, Gck, Gckr, Glod4, Glul, Gne, Gprc5c, Grb2, Gsta4, Gucy1a1, Gucy1b2, Gulo, H2az2, Hal, Hsd17b6, HSD3B, Id3, Idh2, Idi1, Ifitm3, Igf1, Igfals, Igfbp3, Il2rb, Il33, Inhba, Inpp5d, Insig1, Irf1, Irf3, Itih4, Ivd, Kcnn2, Kdr, Khk, Klkb1, Kmo, Kynu, Lcat, Lgr4, Lin7a (PMID 19162173)
- Lipc, Lta4h, Maf, Man1a1, Man2b1, Maob, Mbl1, Mbl2, Mcpt8, Mcpt9, Mpc1, Mpdz, Msmo1, Mtch2, Mtmr7, Mx1, Mxd4, Myl9, Mylk2, Nnt, Npr1, Nr1h4, Nr3c1, Nr4a1, Nrp1, Nup88, Oat, Olr59, Ormdl2, Otc, Oxr1, P2ry14, Papss2, Pcmtd2, Pcsk5, Pcyt2, Pde2a, Pdgfra, Pdia3, Pdia4, Pdia6, Pex5, Pklr, Pld1, Plpp3, Pnrc1, Pon1, Ppa2, Ppp1r3b, Ppp2r5a, Prkab1, Prkaca, Prkacb, Prkcb, Ptgs1, Pth1r, Ptms, Ptn, Ptprd, Ptprf, Ptprm, Pxn, Pygl, Pzp2, Rab38, Rab5b, Rara, Rbl2, Rfc1, Rgn, Rida, Rnase4, Rpp21, RT1-S3, Scarb1, Scp2, Sdc1, Sdc2, Selenop, Septin4, Serpina10, Serpina3c, Serpina3m, Serpina4, Serpind1, Serpinf1, Serping1, Sgk1, Sh3gl3, Slc17a1, Slc25a1, Slc25a23, Slc29a1, Slc35a1, Slc37a4, Slc40a1, Slc41a2, Slc6a6, Slc9a1, Slco1a1, Socs2, Sorbs2, Sord, Xdh, Spint2, Spp2, Srd5a1, St6gal1, St6galnac3, Sult1a1, Svil, Thra, Tjp1, Tkfc, Tle5, Tmsb4x, Tnks2, Tpm3, Tsc22d1, Upb1, Vtn, Xpo7, Zfp386 (PMID 19162173)
- Acer2, Adgrl3, Anxa9, Appl2, Cebpd, Celf5, Cpm, Cxxc4, Cyp24a1, Cyp2e1, Cyp39a1, Dixdc1, Sack1e, Fos, Frem1, Gadd45b, Gjb1, Gna14, Gpr155, Gramd1b, Il31ra, Lif, Mertk, Myh7, Myo15a, Osgin1, Paqr6, Pdlim2, Peg3, Piezo2, Pik3ip1, Pnpla1, Pot1b, Prickle2, Prrt2, Ripor3, Slc13a1, Slc1a1, Slc4a11, Stac2, Stc2, Tbx18, Tmcc3, Tmem278, Tp53inp1, Upk3a, Vill, Ypel4, Zim1 (PMID 35163327)
- Akr1c3, Apoa4, Bmf, C6, Ca3, Cav2, Ctsk, Cyp1a2, Dap, Egfr, Filip1, Hsd11b1, Ier3, Igha, Junb, Lox, Lrp4, Oprl1, Pik3ca, Ppp1r14a, Rgs3, Rgs8, Ryr1, Scn4b, Sdc4, Sele, Slc38a2, Slpi, Smc3, Sult2a6, Ugt2b (PMID 16221955)
- Anxa13, Arrdc4, mt-Atp8, Calhm5, Ca13, Col5a3, Inpp4b, Oasl2, Prss8, Ptprz1, Serpinb1a, Slc10a2, Slc2a4, Stk32b, Sult6b2, Tgfb3, Topaz1 (PMID 28511854)
- Asl, Ass1, Cps1, Gls2 (PMID 20452409)
- Cyp11a1, Hsd3b1, Lhcgr, Nr5a1 (PMID 38050817)
- Acox3, Mtor (PMID 34958885)
- Arg1, Slc2a2 (PMID 21723365)
- Hadha (PMID 22071372)
- Tpo (PMID 34246126)

Perfluorooctanoic acid results in increased expression of protein:
- Abcd3, Abhd12, Acaa1a, Acaa1b, Acad11, Acat1, Acot12, Acot13, Acot2, Acot4, Acot6, Acot7, Acot8, Acox1, Acsl1, Acsl3, Agxt, Aig1, Aldh1a1, Aldh1a7, Alpl, Amy1, Anxa7, Apeh, Apoo, Ccz1, Cep131, Ces2a, Cox15, Cpt2, Cyp2c11, Cyp2j3, Cyp3a2, Cyp4a2, Cyp4a3, Cyp4a8, Decr1, Decr2, Ech1, Eci1, Eci2, Eci3, Ehhadh, Ephx2, Fabp1, Fabp7, Fads2, Gale, Gemin4, Gnas, Gpd1, Gpd1l, Gpd2, Gpt, Gstt3, Hacl1, Hadha, Hadhb, Hmgcl, Hmgcs2, Hsd17b11, Hsd17b13, Hsd17b4, Hsd3b2, Hsdl2, Ints14, Lactb2, Lpcat3, Mrpl4, Mrpl53, Mtor, Nceh1, Niban1, Oma1, Pex11a, Psmb5, Pter, Scd, Sec14l2, Slc25a20, Slc27a2, Tmem120a, Tmsb10, Ugt1a1, Ugt1a5, Vnn1 (PMID 34958885)
- Ccnd1, Mmp2, Mmp9, Myc (PMID 36849026)
- Cyp2b1, Cyp2b2, Cyp3a23-3a1, Cyp4a1 (PMID 20614104)
- Actb, Gapdh, Ppargc1a (PMID 19616056)
- Ppara, Rps6kb1 (PMID 37236338)
- Acot1 (PMID 28511854)
- Dbi (PMID 8499488)
- Pax8 (PMID 34246126)

Perfluorooctanoic acid results in decreased expression of protein:
- Abat, Acadsb, Ahsg, Aldh1l1, Aldh1l2, Aldh2, Apcs, Aspg, Blvra, C2cd2, Capg, Ca3, Casp6, Cd163, Crip2, Cyp1a2, Cyp2c23, Cyp2c7, Cyp2t1, Cyp51, Dhrs7l1, Fech, Fetub, Fmo1, Fmo3, Gchfr, Glg1, Gls2, Glul, Gmpr, Gne, Gstm1, Gstm2, Gulo, Hal, Hao2, Hdhd3, Hsd11b1, Hsd17b7, Kmo, Msra, Mt2, Nat8, Ncapd2, Oat, Pah, Papss2, Pck1, Pex13, Pklr, Prodh1, Psmb10, Pygl, Rabac1, Rgn, Rgs17, Rida, Serpina1, Slc2a2, Smco4, Srd5a1, Sult1a1, Sult1c2a, Sult1e1, Sult2a1, Tle1, Tm7sf2, Tmsb4x, Ugp2 (PMID 34958885)
- Cyp11a1, Hsd3b1, Lhcgr, Nr5a1 (PMID 38050817)
- Ass1, Cps1, Otc (PMID 20452409)
- mt-Co2, Cox4i1 (PMID 19616056)
- Prkaa1, Prkaa2 (PMID 37236338)
- Aqp3 (PMID 38123106)
- Nfkbia (PMID 27682001)
- SULT1C1 (PMID 8620580)

Perfluorooctanoic acid affects the expression of mRNA:
- Cpt1a, Cyp2b3, Cyp3a23-3a1, Cyp4a3, Dio3, Gsr, Me1, Nqo1, Serpina1 (PMID 17383973)
- Apoa4, Fdft1 (PMID 22071372)

Perfluorooctanoic acid results in decreased activity of protein:
- Akr1c14, Rdh16, Srd5a1 (PMID 28535922)
- Cat, Ephx2 (PMID 10528994)
- Cyp19a1 (PMID 8812269)
- Hmgcr (PMID 1327145)
- Hsd11b1 (PMID 22178014)
- Hsd17b3 (PMID 20619251)
- Xdh (PMID 8373410)

Perfluorooctanoic acid results in increased activity of protein:
- Acox1, Cat (PMID 14757943)
- Cyp19a1 (PMID 8812269)
- Cyp4a1 (PMID 8011682)
- Ppara (PMID 9688458)

Perfluorooctanoic acid results in increased phosphorylation of protein:
- Mapk1, Mapk3 (PMID 19440492)
- Akt1 (PMID 37236338)

Perfluorooctanoic acid results in increased secretion of protein:
- Hexb, Tnf (PMID 27682001)
- Mmp9 (PMID 36849026)

Perfluorooctanoic acid binds to protein:
- Alb (PMID 12807361)
- Pparg (PMID 35752307)

Perfluorooctanoic acid affects the localization of protein:
- Apob (PMID 10101272)

Perfluorooctanoic acid affects the expression of protein:
- Aqp1 (PMID 38123106)

Perfluorooctanoic acid affects the activity of protein:
- Cat (PMID 14706239)

Interactions in context:
- [Zeranol co-treated with perfluorooctanoic acid] results in decreased expression of AACS mRNA (PMID 35163327)
- [Zeranol co-treated with perfluorooctanoic acid] results in increased expression of ABCA8 mRNA (PMID 35163327)
- [Zeranol co-treated with perfluorooctanoic acid] results in increased expression of ABCB11 mRNA (PMID 35163327)
- [Zeranol co-treated with perfluorooctanoic acid] results in increased expression of ABCC9 mRNA (PMID 35163327)
- [Zeranol co-treated with perfluorooctanoic acid] results in increased expression of ABCD2 mRNA (PMID 35163327)
- [Zeranol co-treated with perfluorooctanoic acid] results in increased expression of ABCG1 mRNA (PMID 35163327)
- [Zeranol co-treated with perfluorooctanoic acid] results in decreased expression of ABCG2 mRNA (PMID 35163327)
- [Zeranol co-treated with perfluorooctanoic acid] results in decreased expression of ABCG5 mRNA (PMID 35163327)
- [Zeranol co-treated with perfluorooctanoic acid] results in increased expression of ABHD15 mRNA (PMID 35163327)
- [Zeranol co-treated with perfluorooctanoic acid] results in increased expression of ABHD17B mRNA (PMID 35163327)
- [Zeranol co-treated with perfluorooctanoic acid] results in decreased expression of ABLIM2 mRNA (PMID 35163327)
- [Zeranol co-treated with perfluorooctanoic acid] results in decreased expression of ABRA mRNA (PMID 35163327)
- [Zeranol co-treated with perfluorooctanoic acid] results in decreased expression of ABTB2 mRNA (PMID 35163327)
- [Zeranol co-treated with perfluorooctanoic acid] results in decreased expression of ACACB mRNA (PMID 35163327)
- [Zeranol co-treated with perfluorooctanoic acid] results in decreased expression of ACAN mRNA (PMID 35163327)
- [Zeranol co-treated with perfluorooctanoic acid] results in increased expression of ACAP3 mRNA (PMID 35163327)
- [Zeranol co-treated with perfluorooctanoic acid] results in decreased expression of ACHE mRNA (PMID 35163327)
- [Zeranol co-treated with perfluorooctanoic acid] results in increased expression of ACKR4 mRNA (PMID 35163327)
- [Zeranol co-treated with perfluorooctanoic acid] results in decreased expression of ACPP mRNA (PMID 35163327)
- [Zeranol co-treated with perfluorooctanoic acid] results in decreased expression of ACRBP mRNA (PMID 35163327)
- [Zeranol co-treated with perfluorooctanoic acid] results in decreased expression of ACSBG1 mRNA (PMID 35163327)
- [Zeranol co-treated with perfluorooctanoic acid] results in increased expression of ACSBG2 mRNA (PMID 35163327)
- [Zeranol co-treated with perfluorooctanoic acid] results in increased expression of ACSL1 mRNA (PMID 35163327)
- [Zeranol co-treated with perfluorooctanoic acid] results in decreased expression of ACSL6 mRNA (PMID 35163327)
- [Zeranol co-treated with perfluorooctanoic acid] results in decreased expression of ACSM3 mRNA (PMID 35163327)
- [Zeranol co-treated with perfluorooctanoic acid] results in increased expression of ACSM3 mRNA (PMID 35163327)
- [Zeranol co-treated with perfluorooctanoic acid] results in increased expression of ACSS2 mRNA (PMID 35163327)
- [Zeranol co-treated with perfluorooctanoic acid] results in decreased expression of ACTA1 mRNA (PMID 35163327)
- [Zeranol co-treated with perfluorooctanoic acid] results in decreased expression of ACTA2 mRNA (PMID 35163327)
- [Zeranol co-treated with perfluorooctanoic acid] results in increased expression of ACTA2 mRNA (PMID 35163327)
- [Zeranol co-treated with perfluorooctanoic acid] results in decreased expression of ACTBL2 mRNA (PMID 35163327)
- [Zeranol co-treated with perfluorooctanoic acid] results in decreased expression of ACTC1 mRNA (PMID 35163327)
- [Zeranol co-treated with perfluorooctanoic acid] results in decreased expression of ACTN2 mRNA (PMID 35163327)
- [Zeranol co-treated with perfluorooctanoic acid] results in decreased expression of ACTN3 mRNA (PMID 35163327)
- [Zeranol co-treated with perfluorooctanoic acid] results in increased expression of ACVRL1 mRNA (PMID 35163327)
- [Zeranol co-treated with perfluorooctanoic acid] results in increased expression of ACYP2 mRNA (PMID 35163327)
- [Zeranol co-treated with perfluorooctanoic acid] results in increased expression of ADA mRNA (PMID 35163327)
- [Zeranol co-treated with perfluorooctanoic acid] results in increased expression of ADAMTS14 mRNA (PMID 35163327)
- [Zeranol co-treated with perfluorooctanoic acid] results in increased expression of ADAMTS16 mRNA (PMID 35163327)
- [Zeranol co-treated with perfluorooctanoic acid] results in decreased expression of ADAMTS19 mRNA (PMID 35163327)
- [Zeranol co-treated with perfluorooctanoic acid] results in increased expression of ADAMTS5 mRNA (PMID 35163327)
- [Zeranol co-treated with perfluorooctanoic acid] results in decreased expression of ADAMTS8 mRNA (PMID 35163327)
- [Zeranol co-treated with perfluorooctanoic acid] results in decreased expression of ADAMTSL5 mRNA (PMID 35163327)
- [Zeranol co-treated with perfluorooctanoic acid] results in increased expression of ADARB1 mRNA (PMID 35163327)
- [Zeranol co-treated with perfluorooctanoic acid] results in decreased expression of ADCY2 mRNA (PMID 35163327)
- [Zeranol co-treated with perfluorooctanoic acid] results in increased expression of ADCY2 mRNA (PMID 35163327)
- [Zeranol co-treated with perfluorooctanoic acid] results in increased expression of ADCY3 mRNA (PMID 35163327)
- [Zeranol co-treated with perfluorooctanoic acid] results in increased expression of ADCY5 mRNA (PMID 35163327)
- [Zeranol co-treated with perfluorooctanoic acid] results in decreased expression of ADCY8 mRNA (PMID 35163327)
- [Zeranol co-treated with perfluorooctanoic acid] results in decreased expression of ADCYAP1R1 mRNA (PMID 35163327)
- [Zeranol co-treated with perfluorooctanoic acid] results in decreased expression of ADGB mRNA (PMID 35163327)
- [Zeranol co-treated with perfluorooctanoic acid] results in decreased expression of ADGRA3 mRNA (PMID 35163327)
- [Zeranol co-treated with perfluorooctanoic acid] results in increased expression of ADGRE5 mRNA (PMID 35163327)
- [Zeranol co-treated with perfluorooctanoic acid] results in decreased expression of ADGRF4 mRNA (PMID 35163327)
- [Zeranol co-treated with perfluorooctanoic acid] results in decreased expression of ADGRG3 mRNA (PMID 35163327)
- [Zeranol co-treated with perfluorooctanoic acid] results in decreased expression of ADGRG7 mRNA (PMID 35163327)
- [Zeranol co-treated with perfluorooctanoic acid] results in decreased expression of ADGRL3 mRNA (PMID 35163327)
- [Zeranol co-treated with perfluorooctanoic acid] results in increased expression of ADH6 mRNA (PMID 35163327)
- [Zeranol co-treated with perfluorooctanoic acid] results in increased expression of ADIG mRNA (PMID 35163327)
- [Zeranol co-treated with perfluorooctanoic acid] results in increased expression of ADIPOQ mRNA (PMID 35163327)
- [Zeranol co-treated with perfluorooctanoic acid] results in increased expression of ADORA1 mRNA (PMID 35163327)
- [Zeranol co-treated with perfluorooctanoic acid] results in decreased expression of ADORA2B mRNA (PMID 35163327)
- [Zeranol co-treated with perfluorooctanoic acid] results in decreased expression of ADPRHL1 mRNA (PMID 35163327)
- [Zeranol co-treated with perfluorooctanoic acid] results in decreased expression of ADRA1A mRNA (PMID 35163327)
- [Zeranol co-treated with perfluorooctanoic acid] results in increased expression of ADRA1D mRNA (PMID 35163327)
- [Zeranol co-treated with perfluorooctanoic acid] results in increased expression of ADRA2B mRNA (PMID 35163327)
- [Zeranol co-treated with perfluorooctanoic acid] results in increased expression of ADRA2C mRNA (PMID 35163327)
- [Zeranol co-treated with perfluorooctanoic acid] results in decreased expression of ADSSL1 mRNA (PMID 35163327)
- [Zeranol co-treated with perfluorooctanoic acid] results in increased expression of AFF3 mRNA (PMID 35163327)
- [Zeranol co-treated with perfluorooctanoic acid] results in decreased expression of AGBL1 mRNA (PMID 35163327)
- [Zeranol co-treated with perfluorooctanoic acid] results in increased expression of AGBL2 mRNA (PMID 35163327)
- [Zeranol co-treated with perfluorooctanoic acid] results in decreased expression of AGBL5 mRNA (PMID 35163327)
- [Zeranol co-treated with perfluorooctanoic acid] results in increased expression of AGER mRNA (PMID 35163327)
- [Zeranol co-treated with perfluorooctanoic acid] results in decreased expression of AGL mRNA (PMID 35163327)
- [Zeranol co-treated with perfluorooctanoic acid] results in increased expression of AGMO mRNA (PMID 35163327)
- [Zeranol co-treated with perfluorooctanoic acid] results in increased expression of AGPAT2 mRNA (PMID 35163327)
- [Zeranol co-treated with perfluorooctanoic acid] results in increased expression of AGT mRNA (PMID 35163327)
- [Zeranol co-treated with perfluorooctanoic acid] results in decreased expression of AGTPBP1 mRNA (PMID 35163327)
- [Zeranol co-treated with perfluorooctanoic acid] results in increased expression of AIF1 mRNA (PMID 35163327)
- [Zeranol co-treated with perfluorooctanoic acid] results in increased expression of AIF1L mRNA (PMID 35163327)
- [Zeranol co-treated with perfluorooctanoic acid] results in increased expression of AIM2 mRNA (PMID 35163327)
- [Zeranol co-treated with perfluorooctanoic acid] results in increased expression of AK2 mRNA (PMID 35163327)
- [Zeranol co-treated with perfluorooctanoic acid] results in decreased expression of AK4 mRNA (PMID 35163327)
- [Zeranol co-treated with perfluorooctanoic acid] results in decreased expression of AKAP5 mRNA (PMID 35163327)
- [Zeranol co-treated with perfluorooctanoic acid] results in decreased expression of AKAP6 mRNA (PMID 35163327)
- [Zeranol co-treated with perfluorooctanoic acid] results in increased expression of AKR1B1 mRNA (PMID 35163327)
- [Zeranol co-treated with perfluorooctanoic acid] results in decreased expression of AKR1B7 mRNA (PMID 35163327)
- [Zeranol co-treated with perfluorooctanoic acid] results in increased expression of AKR1C14 mRNA (PMID 35163327)
- [Zeranol co-treated with perfluorooctanoic acid] results in increased expression of AKR1C3 mRNA (PMID 35163327)
- [Zeranol co-treated with perfluorooctanoic acid] results in increased expression of AKR1C8 mRNA (PMID 35163327)
- [Zeranol co-treated with perfluorooctanoic acid] results in increased expression of AKR1E2 mRNA (PMID 35163327)
- perfluorooctanoic acid promotes the reaction [ALB protein modified form results in decreased expression of NFKBIA protein] (PMID 27682001)
- perfluorooctanoic acid promotes the reaction [ALB protein modified form results in increased expression of CXCL8 mRNA] (PMID 27682001)
- perfluorooctanoic acid promotes the reaction [ALB protein modified form results in increased expression of IL1B mRNA] (PMID 27682001)
- perfluorooctanoic acid promotes the reaction [ALB protein modified form results in increased expression of IL6 mRNA] (PMID 27682001)
- perfluorooctanoic acid promotes the reaction [ALB protein modified form results in increased expression of TNF mRNA] (PMID 27682001)
- perfluorooctanoic acid promotes the reaction [ALB protein modified form results in increased secretion of HEXB protein] (PMID 27682001)
- perfluorooctanoic acid promotes the reaction [ALB protein modified form results in increased secretion of TNF protein] (PMID 27682001)
- [Zeranol co-treated with perfluorooctanoic acid] results in decreased expression of ALCAM mRNA (PMID 35163327)
- [Zeranol co-treated with perfluorooctanoic acid] results in increased expression of ALDH18A1 mRNA (PMID 35163327)
- [Zeranol co-treated with perfluorooctanoic acid] results in decreased expression of ALDH1A1 mRNA (PMID 35163327)
- [Zeranol co-treated with perfluorooctanoic acid] results in decreased expression of ALDH3A1 mRNA (PMID 35163327)
- [Zeranol co-treated with perfluorooctanoic acid] results in decreased expression of ALDH5A1 mRNA (PMID 35163327)
- [Zeranol co-treated with perfluorooctanoic acid] results in decreased expression of ALDOA mRNA (PMID 35163327)
- [Zeranol co-treated with perfluorooctanoic acid] results in increased expression of ALDOA mRNA (PMID 35163327)
- [Zeranol co-treated with perfluorooctanoic acid] results in decreased expression of ALKBH8 mRNA (PMID 35163327)
- [Zeranol co-treated with perfluorooctanoic acid] results in decreased expression of ALOXE3 mRNA (PMID 35163327)
- [Zeranol co-treated with perfluorooctanoic acid] results in decreased expression of ALPK2 mRNA (PMID 35163327)
- [Zeranol co-treated with perfluorooctanoic acid] results in decreased expression of ALPK3 mRNA (PMID 35163327)
- [Zeranol co-treated with perfluorooctanoic acid] results in decreased expression of ALPL mRNA (PMID 35163327)
- [Zeranol co-treated with perfluorooctanoic acid] results in increased expression of ALPL mRNA (PMID 35163327)
- [Zeranol co-treated with perfluorooctanoic acid] results in decreased expression of ALX3 mRNA (PMID 35163327)
- [Zeranol co-treated with perfluorooctanoic acid] results in decreased expression of ALX4 mRNA (PMID 35163327)
- [Zeranol co-treated with perfluorooctanoic acid] results in decreased expression of AMOT mRNA (PMID 35163327)
- [Zeranol co-treated with perfluorooctanoic acid] results in increased expression of AMOTL2 mRNA (PMID 35163327)
- [Zeranol co-treated with perfluorooctanoic acid] results in decreased expression of AMPD1 mRNA (PMID 35163327)
- [Zeranol co-treated with perfluorooctanoic acid] results in decreased expression of AMPD3 mRNA (PMID 35163327)
- [Zeranol co-treated with perfluorooctanoic acid] results in increased expression of AMZ1 mRNA (PMID 35163327)
- [Zeranol co-treated with perfluorooctanoic acid] results in increased expression of ANG2 mRNA (PMID 35163327)
- [Zeranol co-treated with perfluorooctanoic acid] results in increased expression of ANGPT4 mRNA (PMID 35163327)
- [Zeranol co-treated with perfluorooctanoic acid] results in decreased expression of ANK1 mRNA (PMID 35163327)
- [Zeranol co-treated with perfluorooctanoic acid] results in decreased expression of ANK3 mRNA (PMID 35163327)
- [Zeranol co-treated with perfluorooctanoic acid] results in decreased expression of ANKRD23 mRNA (PMID 35163327)
- [Zeranol co-treated with perfluorooctanoic acid] results in decreased expression of ANO1 mRNA (PMID 35163327)
- [Zeranol co-treated with perfluorooctanoic acid] results in increased expression of ANO10 mRNA (PMID 35163327)
- [Zeranol co-treated with perfluorooctanoic acid] results in decreased expression of ANO3 mRNA (PMID 35163327)
- [Zeranol co-treated with perfluorooctanoic acid] results in decreased expression of ANO5 mRNA (PMID 35163327)
- [Zeranol co-treated with perfluorooctanoic acid] results in decreased expression of ANO9 mRNA (PMID 35163327)
- [Zeranol co-treated with perfluorooctanoic acid] results in decreased expression of ANXA10 mRNA (PMID 35163327)
- [Zeranol co-treated with perfluorooctanoic acid] results in increased expression of ANXA3 mRNA (PMID 35163327)
- [Zeranol co-treated with perfluorooctanoic acid] results in increased expression of ANXA8 mRNA (PMID 35163327)
- [Zeranol co-treated with perfluorooctanoic acid] results in increased expression of AOC3 mRNA (PMID 35163327)
- [Zeranol co-treated with perfluorooctanoic acid] results in decreased expression of AP1S3 mRNA (PMID 35163327)
- [Zeranol co-treated with perfluorooctanoic acid] results in increased expression of AP3B2 mRNA (PMID 35163327)
- [Zeranol co-treated with perfluorooctanoic acid] results in increased expression of APCDD1 mRNA (PMID 35163327)
- [Zeranol co-treated with perfluorooctanoic acid] results in decreased expression of APH1B mRNA (PMID 35163327)
- [Zeranol co-treated with perfluorooctanoic acid] results in increased expression of APLNR mRNA (PMID 35163327)
- [Zeranol co-treated with perfluorooctanoic acid] results in increased expression of APMAP mRNA (PMID 35163327)
- [Zeranol co-treated with perfluorooctanoic acid] results in decreased expression of APOBEC2 mRNA (PMID 35163327)
- [Zeranol co-treated with perfluorooctanoic acid] results in increased expression of APOC3 mRNA (PMID 35163327)
- [Zeranol co-treated with perfluorooctanoic acid] results in increased expression of APOD mRNA (PMID 35163327)
- [Zeranol co-treated with perfluorooctanoic acid] results in decreased expression of APOO mRNA (PMID 35163327)
- perfluorooctanoic acid results in decreased expression of and results in decreased phosphorylation of AQP2 protein (PMID 38123106)
- [Zeranol co-treated with perfluorooctanoic acid] results in decreased expression of AQP4 mRNA (PMID 35163327)
- [Zeranol co-treated with perfluorooctanoic acid] results in increased expression of AQP7 mRNA (PMID 35163327)
- [Zeranol co-treated with perfluorooctanoic acid] results in decreased expression of ARAP2 mRNA (PMID 35163327)
- [Zeranol co-treated with perfluorooctanoic acid] results in increased expression of ARF2 mRNA (PMID 35163327)
- [Zeranol co-treated with perfluorooctanoic acid] results in decreased expression of ARHGAP39 mRNA (PMID 35163327)
